Organism: Mus musculus
Source: iPTMnet
Note: the organism is that of the substrates

Substrates (phosphorylation sites) (12):
- Atf2 (activating transcription factor 2): T53 (UniProt); PMID 17242355
- Dusp1 (dual specificity phosphatase 1): S359 (UniProt); S364 (UniProt); PMID 10617468
- Fos (Fos proto-oncogene, AP-1 transcription factor subunit): S362 (UniProt); S374 (UniProt); T325 (UniProt); T331 (UniProt); PMID 12134156
- Khdrbs1 (KH domain containing, RNA binding, signal transduction associated 1): S58 (UniProt); T71 (UniProt); T84 (UniProt); PMID 12478298
- Myocd (myocardin): S812 (UniProt); S859 (UniProt); S866 (UniProt); T893 (UniProt); PMID 19776005
- Nr2c1 (nuclear receptor subfamily 2, group C, member 1): T210 (UniProt); PMID 18682553
- Pml (promyelocytic leukemia): S515 (UniProt); PMID 17242355
- Ppp1r9b (protein phosphatase 1, regulatory subunit 9B): S15 (UniProt); S205 (UniProt); PMID 15728359
- Raf1 (Raf1 proto-oncogene, serine/threonine kinase): S289 (UniProt); S296 (UniProt); S29 (UniProt); S301 (UniProt); S43 (UniProt); S642 (UniProt); PMID 15664191
- Sorbs3 (sorbin and SH3 domain containing 3): S594 (UniProt); PMID 15184391
- Stmn1 (stathmin 1): S25 (UniProt); S38 (UniProt); PMID 15345747
- Zfp36 (zinc finger protein 36): S220 (UniProt); PMID 7768935

Enzyme: MAPK1
